An enzyme

## Reaction
- Selective cleavage of Gln!Gly bond in the poliovirus polyprotein. In other picornavirus reactions Glu may be substituted for Gln, and Ser or Thr for Gly

The enzyme described above: picornain 3C
EC 3.4.22.28
Class: Hydrolases > Acting on peptide bonds (peptidases) > Cysteine endopeptidases
Also called: picornavirus endopeptidase 3C; poliovirus protease 3C; rhinovirus protease 3C; foot-and-mouth protease 3C; poliovirus proteinase 3C; rhinovirus proteinase 3C; coxsackievirus 3C proteinase; foot-and-mouth-disease virus proteinase 3C; 3C protease; 3C proteinase; cysteine proteinase 3C; hepatitis A virus 3C proteinase; protease 3C; tomato ringspot nepovirus 3C-related protease

## Comment
- From entero-, rhino-, aphto- and cardioviruses. Larger than the homologous virus picornain 2A. Type example of peptidase family C3

## Orthologs
- Enterovirus protease 3C (K25299)
- Hepatitis A virus protease 3C (K25922)

## History
- EC 3.4.22.28 created 1992

## References
- Ivanoff LA et al. Expression and site-specific mutagenesis of the poliovirus 3C protease in Escherichia coli. Proc Natl Acad Sci U S A 83:5392-6 (1986) PMID:3016701
- Bazan JF and Fletterick RJ. Viral cysteine proteases are homologous to the trypsin-like family of serine proteases: structural and functional implications. Proc Natl Acad Sci U S A 85:7872-6 (1988) PMID:3186696
- Krausslich HG and Wimmer E. Viral proteinases. Annu Rev Biochem 57:701-54 (1988) PMID:3052288
- Nicklin MJ et al. Poliovirus proteinase 3C: large-scale expression, purification, and specific cleavage activity on natural and synthetic substrates in vitro. J Virol 62:4586-93 (1988) PMID:2846872
